# ZEB2
Type: protein
Organism: Homo sapiens
Identifier: O60315
Protein name: Zinc finger E-box-binding homeobox 2

Targets:
1. ZEB2 up-regulates the activity of CTBP1 by binding. PMID 12743039
2. ZEB2 destabilizes hsa-miR-200a-3p (microRNA) by post transcriptional regulation. PMID 24627491
3. ZEB2 destabilizes hsa-mir-200b-3p (microRNA) by post transcriptional regulation. PMID 24627491
4. ZEB2 destabilizes mir-205 (non-coding RNA) by post transcriptional regulation. PMID 24627491
5. ZEB2 increases the expression of VDR by transcriptional regulation. PMID 11432806
6. ZEB2 represses the expression of CDH1 by transcriptional regulation. PMID 11430829, PMID 15311212
7. ZEB2 represses the expression of GJB2 by transcriptional regulation. PMID 16314317
8. ZEB2 represses the expression of MEOX2 by transcriptional regulation. PMID 20516212
9. ZEB2 represses the expression of PKP2 by transcriptional regulation. PMID 16314317
10. ZEB2 represses the expression of TJP3 by transcriptional regulation. PMID 16314317